V-type proton ATPase subunit C 1 (gene ATP6V1C1, UniProt P21283, HMDBP01257, locus 8q22.3); also called V-ATPase subunit C 1, Vacuolar proton pump subunit C 1

Organism: Homo sapiens
Type: enzyme
Location: Cytoplasmic
General function: Involved in hydrolase activity, acting on acid anhydrides, catalyzing transmembrane movement of substances
Specific function: Subunit of the peripheral V1 complex of vacuolar ATPase. Subunit C is necessary for the assembly of the catalytic sector of the enzyme and is likely to have a specific function in its catalytic activity. V-ATPase is responsible for acidifying a variety of intracellular compartments in eukaryotic cells
Domains: V-ATPase_C (PF03223)

Associated metabolites:
Adenosine triphosphate; ADP; Phosphate; Water; D-Tartaric acid (PMID 10592235)

Gene Ontology:
Component: protein complex; macromolecular complex; proton-transporting v-type atpase, v1 domain; proton-transporting two-sector atpase complex, catalytic domain
Function: catalytic activity; hydrolase activity, acting on acid anhydrides, catalyzing transmembrane movement of substances; hydrolase activity; hydrolase activity, acting on acid anhydrides
Process: purine ribonucleoside triphosphate biosynthetic process; metabolic process; nitrogen compound metabolic process; cellular nitrogen compound metabolic process; nucleobase, nucleoside, nucleotide and nucleic acid metabolic process; nucleobase, nucleoside and nucleotide metabolic process; nucleoside phosphate metabolic process; nucleotide metabolic process; purine nucleoside triphosphate biosynthetic process; atp synthesis coupled proton transport; purine nucleotide biosynthetic process; atp biosynthetic process; purine nucleotide metabolic process

References:
PMID 15489334, PMID 12384298, PMID 8250920, PMID 11707601, PMID 2147024